# Tryptophanyl-tRNA synthetase, cytoplasmic (WRS1, YOL097C, UniProt Q12109); also called Tryptophan--tRNA ligase, TrpRS

Organism: Saccharomyces cerevisiae S288C
EC: 6.1.1.2
Location: Cytoplasm
General function: Involved in nucleotide binding
Specific function: ATP + L-tryptophan + tRNA(Trp) = AMP + diphosphate + L-tryptophyl-tRNA(Trp)

## Reactions
Adenosine triphosphate + tRNA(Trp) + L-Tryptophan => Adenosine monophosphate + Pyrophosphate + Trp-tRNA(Trp)

## Pathways
Tryptophan metabolism (PW002442); Tryptophan metabolism (ec00380)

## Metabolites
Adenosine monophosphate; Adenosine triphosphate; L-Tryptophan; Pyrophosphate

## Gene Ontology
Component: cell part; intracellular part; cytoplasm
Function: ligase activity, forming aminoacyl-tRNA and related compounds; catalytic activity; aminoacyl-tRNA ligase activity; nucleotide binding; ligase activity; binding; nucleoside binding; purine nucleoside binding; adenyl nucleotide binding; tryptophan-tRNA ligase activity; adenyl ribonucleotide binding; ATP binding; ligase activity, forming carbon-oxygen bonds
Process: metabolic process; macromolecule metabolic process; cellular macromolecule metabolic process; RNA metabolic process; ncRNA metabolic process; biosynthetic process; tRNA metabolic process; tRNA aminoacylation; tRNA aminoacylation for protein translation; macromolecule biosynthetic process; cellular macromolecule biosynthetic process; translation; tryptophanyl-tRNA aminoacylation

## References
PMID 7502582, PMID 9169874, PMID 9046085, PMID 14562106, PMID 18407956